Reaction: H(+) + estrone + NADPH = NADP(+) + 17beta-estradiol
Mass and charge balanced.

The same reaction in each source database:
- BiGG: Nicotinamide adenine dinucleotide phosphate + Estradiol c = H+ + Nicotinamide adenine dinucleotide phosphate - reduced + Estrone cytosol
- KEGG: Estradiol-17beta + NADP+ <=> Estrone + NADPH + H+
- MetaCyc: 17beta-estradiol + NADP+ <=> estrone + NADPH + H+
- Rhea: 17beta-estradiol + NADP(+) = estrone + NADPH + H(+)
- SABIO-RK: NADP+ + Estradiol-17beta = H+ + NADPH + Estrone
- ModelSEED: NADP + Estradiol = NADPH + H+ + Estrone
- VMH: h + Nicotinamide adenine dinucleotide phosphate - reduced + estrone => Nicotinamide adenine dinucleotide phosphate + estradiol

Names: Testicular 17-beta-hydroxysteroid dehydrogenase; estradiol-17beta:NADP+ 17-oxidoreductase; Estradiol-17beta:NADP+ 17-oxidoreductase; 17beta,20alpha-hydroxysteroid dehydrogenase; 17beta-HSD; 17beta-estradiol dehydrogenase; 20alpha-hydroxysteroid dehydrogenase; Estradiol 17 beta-dehydrogenase-(NADP); R02353; estradiol 17beta-dehydrogenase; estradiol dehydrogenase; estradiol-17beta:NAD(P)+ 17-oxidoreductase; estrogen 17-oxidoreductase; rxn280_x; rxn280_m; ESTRADIOL-17-BETA-DEHYDROGENASE-RXN.r.metaexp.NADP_NADPH; 3(or 17)beta-hydroxysteroid dehydrogenase; 17beta-estradiol 17-dehydrogenase
EC numbers: 1.1.1; 1.1.1.51 (3(or 17)beta-hydroxysteroid dehydrogenase); 1.1.1.62 (17beta-estradiol 17-dehydrogenase)
Source identifiers: BiGG HSD17B1, BiGG HSD17B7r, KEGG R02353, MetaCyc ESTRADIOL-17-BETA-DEHYDROGENASE-RXN, Rhea 24616, SABIO-RK 2301, ModelSEED rxn01693, ModelSEED rxn32656, ModelSEED rxn32659, ModelSEED rxn36714, VMH HSD17B1, VMH HSD17B7r
MetaNetX MNXR191429
